Organism: Pyropia yezoensis (Susabi-nori) (Porphyra yezoensis)

Member: Biotin carboxyl carrier protein of acetyl-CoA carboxylase, gene accB, UniProt Q1XDK5
  Location: Plastid, chloroplast
  Function: This protein is a component of the acetyl coenzyme A carboxylase complex; first, biotin carboxylase catalyzes the carboxylation of the carrier protein and then the transcarboxylase transfers the carboxyl group to form malonyl-CoA.
Member: Acyl carrier protein, gene acpP, UniProt Q1XDK6
  Location: Plastid, chloroplast
  Function: Carrier of the growing fatty acid chain in fatty acid biosynthesis.
  Evidence for the pathway: by sequence model
Member: Beta-ketoacyl-[acyl-carrier-protein] synthase III, gene fabH, UniProt Q1XDU1, EC 2.3.1.180
  malonyl-[ACP] + acetyl-CoA + H(+) = 3-oxobutanoyl-[ACP] + CO2 + CoA [RHEA:12080]
  Location: Plastid, chloroplast
  Function: Catalyzes the condensation reaction of fatty acid synthesis by the addition to an acyl acceptor of two carbons from malonyl-ACP. Catalyzes the first condensation reaction which initiates fatty acid synthesis and may therefore play a role in governing the total rate of fatty acid production. Possesses both acetoacetyl-ACP synthase and acetyl transacylase activities. Its substrate specificity determines the biosynthesis of branched-chain and/or straight-chain of fatty acids.
  Evidence for the pathway: by sequence model

Pathway: fatty acid biosynthesis (lipid metabolism) in Pyropia yezoensis (Susabi-nori) (Porphyra yezoensis).
